MNXR130394: ADP-ribosyl cyclase/cyclic ADP-ribose hydrolase

Reaction: nicotinamide guanine dinucleotide (MNXM1108405) + H2O (WATER) = GDPribose (MNXM164794) + nicotinamide (MNXM216)
Not balanced or not checked.
EC numbers: 3.2.2.6 (ADP-ribosyl cyclase/cyclic ADP-ribose hydrolase)

The same reaction in each source database:
- SABIO-RK 11299: H2O + Nicotinamide guanine dinucleotide = Nicotinamide + GDPribose
